# hsa-miR-1185-5p

Organism: Homo sapiens
Source: DIANA-TarBase

Experimentally supported targets (39):
ATF7IP, BACH2, BCAS1, CALM1, CANX, CCNL2, CD2AP, CEMIP2, DSTN, ELOVL7, ENOSF1, ERP29, ETV6, HNRNPK, LMNA, MAGI2, MAN1A1, MARF1, MCL1, MYO5A, NACC1, PAPPA, PNP, POLI, PPP2R5A,
RC3H2, RPN1, SARAF, SDC4, SERINC2, SNPH, STRAP, TFB1M, TJP2, TMEM179, TNPO2, TPI1, UBFD1, WNK3
